Reaction: NAD+ + H2O + 5-Aminopentanal <-> NADH + H+ + 5-Aminopentanoate (SABIO-RK)

Homo sapiens: aldehyde dehydrogenase (NAD+) (EC 1.2.1.3), ALDH9A1 (P49189). Source: Human aldehyde dehydrogenase. Activity with aldehyde metabolites of monoamines, diamines, and polyamines (PMID 2071588).
  - 5-Aminopentanal + NAD+ + H2O => H+ + NADH + 5-Aminopentanoate; tissue liver; rate law Michaelis-Menten; pH 7.4, 25 °C; Km(5-Aminopentanal) 1.85e-05 ± 2.9e-06 M, kcat/Km(5-Aminopentanal) 1.667 l g^-1 s^-1, kcat 1.833e-05 ± 1.667e-06 mol s^-1 g^-1, concentration(NAD+) 0.001 M